ARHGAP10: pathway-derived functional interactions
Reactome functional interaction network. Organism: Homo sapiens.

- ARHGAP10 acts on [catalysis] RHOA, RND1, RND2.
- ARHGAP10 is acted on by [catalysis] PTK2, PTK2B.
- ARHGAP10 is functionally linked, without direction, to [same complex, shared input] PAK2.